Class: G protein-coupled receptor

Ligands:
Endogenous: RFRP-3 [NPVF] (agonist, full agonist, selective; pKi 9.2-9.3; human; PMID 12242085, 12421602, 17337079)
Endogenous: neuropeptide FF [NPFF|Npff|Npff] (agonist, full agonist; pKi 8.5-9.9; human; PMID 12242085, 17011599, 12421602)
1DMe (agonist, full agonist; pKi 8.1-9.0; human; PMID 11024015, 17011599, 12421602)
EFWSLAAPQRF-NH2 (agonist, full agonist; pKi 7.3; human; PMID 12242085, 12421602)
Y-RFRP-3 (agonist, full agonist; pKi 9.4; human; PMID 12242085, 12421602)
[125I]1DMe (agonist, full agonist; pKd 8.9; human; PMID 11024015)
[125I]NPFF (agonist, full agonist; human; PMID 17011599)
[125I]Y-RFRP-3 (agonist, full agonist; pKd 9.7; human; PMID 12421602)
[3H]NPVF (agonist, full agonist; pKd 8.6; human; PMID 19682524)
pancreatic polypeptide [ppy] (agonist, partial agonist; pKi 5.3; human; PMID 11024015, 12421602)
AC262620 (antagonist, selective; pKi 7.7-8.1; human; PMID 20354177)
AC262970 (antagonist, selective; pKi 7.4-8.1; human; PMID 20354177)
BIBP3226 (antagonist; pKi 7.0-7.8; human; PMID 11024015, 12242085, 12421602)
MES304 (antagonist; pKi 6.9; human; PMID 25268943, 38522114)
RF9 (antagonist; pKi 7.2; human; PMID 16407169)
compound 16a [PMID: 38522114] (antagonist; pKi 6.6; human)
compound 46 [PMID: 25268943] (antagonist; pKi 7.1; human; PMID 25268943)
compound 8b [PMID: 38522114] (antagonist; pKi 6.7; human; PMID 38522114)

Rank order of potency: RFRP-1 > RFRP-3 > FMRFneuropeptide FF > neuropeptide AF > neuropeptide SF, QRFP43 (43RFa), PrRP-31 (Human)
Rank order of potency: RFRP-1 > RFRP-3 > FMRFneuropeptide FF > neuropeptide AF > neuropeptide SF, QRFP43 (43RFa), PrRP-31 (Mouse)
Rank order of potency: RFRP-1 > RFRP-3 > FMRFneuropeptide FF > neuropeptide AF > neuropeptide SF, QRFP43 (43RFa), PrRP-31 (Rat)

Target: NPFF1 receptor
Family: Neuropeptide FF/neuropeptide AF receptors
Genes: human NPFFR1; mouse Npffr1; rat Npffr1